Ortholog: glutamate receptor delta-1 subunit
KEGG ortholog K05206
Symbol: GRID1

## Pathways
  Neuroactive ligand-receptor interaction (map04080)

## Functional classification
  KEGG Orthology (KO) > Brite Hierarchies > Protein families: signaling and cellular processes > Ion channels
  Ion channels > Ligand-gated channels > Glutamate (ionotropic)

## Genes in model organisms
  Homo sapiens (human): GRID1
  Mus musculus (house mouse): Grid1
  Rattus norvegicus (rat): Grid1
  Danio rerio (zebrafish): grid1b, grid1a

## Cross-references
  GO: 0004970 0005234
  TC: 1.A.10.1

## References
  Yamazaki M et al. Molecular cloning of a cDNA encoding a novel member of the mouse glutamate receptor channel family. Biochem Biophys Res Commun 183:886-92 (1992) PMID:1372507
